MNXR144858: Mannose-inositol phosphorylceramide, ceramide-3 (26C) phospholipase C

Reaction: 100 mannosylinositol-1-phosphate (MNXM61129) + 100 N-(2-hydroxyhexacosanyl)-(4R)-hydroxysphinganine (MNXM63157) = mannose-inositol phosphorylceramide, ceramide-3 (26C) (MNXM8863) + 100 H2O (WATER)
Not balanced or not checked.
Compounds:
- mannosylinositol-1-phosphate (MNXM61129; chebi:139147), C12H21O14P, charge -2, SMILES O=P([O-])([O-])O[C@@H]1[C@H](O)[C@H](O)[C@@H](O)[C@H](O)[C@H]1OC1O[C@H](CO)[C@@H](O)[C@H](O)[C@@H]1O
- N-(2-hydroxyhexacosanyl)-(4R)-hydroxysphinganine (MNXM63157; chebi:52374), C44H89NO5, charge 0, SMILES CCCCCCCCCCCCCCCCCCCCCCCCC(O)C(=O)N[C@@H](CO)[C@H](O)[C@H](O)CCCCCCCCCCCCCC
- mannose-inositol phosphorylceramide, ceramide-3 (26C) (MNXM8863; seedM:cpd15264)
- H2O (WATER; mnx:WATER), H2O, charge 0, SMILES [H]O[H]

The same reaction in each source database:
- ModelSEED rxn13358 (Mannose-inositol phosphorylceramide, ceramide-3 (26C) phospholipase C; MIPC326PLC_SC): H2O + 0.01 mannose-inositol phosphorylceramide, ceramide-3 (26C) = H+ + Ceramide-3 Phytosphingosine:n-C26:0OH) + mannose-1D-myo-Inositol 1-phosphate
